2-Octaprenyl-6-hydroxyphenol (5 repeating units) (cpd15198) in ModelSEED biochemistry

formula C36H54O2, charge 0, mass 518.0

BiGG 2ohph_5

Formed in:
- 0.5 O2 + 2-Octaprenylphenol (5 repeating units) <=> 2-Octaprenyl-6-hydroxyphenol (5 repeating units) (rxn09568)
- 2-Octaprenyl-6-hydroxyphenol (5 repeating units) [inside] <=> 2-Octaprenyl-6-hydroxyphenol (5 repeating units) [outside] (rxn09830)
Consumed in:
- S-Adenosyl-L-methionine + 2-Octaprenyl-6-hydroxyphenol (5 repeating units) <=> S-Adenosyl-homocysteine + H+ + 2-Octaprenyl-6-methoxyphenol (5 repeating units) (rxn09573)